Pathway figure: Proposed mechanism for the fluorinative skeletal rearrangement of lumisantonin to access INT-2
Paper: PMC13211770
